Pathway figure: Integrated analysis of alterations in key pathways in nccRCC subtypes
Paper: Spectrum of diverse genomic alterations define non–clear cell renal carcinoma subtypes. Steffen Durinck, et al. Nat Genet. 2015 Jan;47(1):13-21. PMC4489427, F6
Text mining of the figure suggests these Homo sapiens genes: KRAS, PTEN, PDHX, TSC1, TSC2, PDHA2, RHEB, PDHB, HIF1A, MITF, TFEB, TFE3, FLCN, FH, SDHB, SDHD, SDHC, IDH2, VHL, PRCC
Text mining of the figure suggests these Mus musculus genes: Kras, Pten, Pdhx, Prkaa2, Prkaa1, Prkab2, Prkab1, Prkag1, Tsc1, Tsc2, Prkag3, Prkag2, Pdha2, Rheb, Pdhb, Hif1a, Mitf, Tfeb, Tfe3, Flcn, fh, Sdhb, Sdhd, Sdhc, Idh2, Acc, Vhl, Prcc

Caption: Integrated analysis of alterations in key pathways in nccRCC subtypes. Shown are mutated genes and their mutational frequencies in the indicated RCC subtypes for MET signaling and metabolism pathways. Mutated genes in the pathway are shown inside a curved-edge rectangle. Bars on top of the curved-edge rectangle indicate mutations that are known or predicted to be activating, and bars on the bottom edge of the curved-edge rectangle indicate mutations known or predicted to be inactivating. The length of each bar is proportional to the frequency of the mutations observed by subtype in this study or the TCGA study (for ccRCC; ref. ). An asterisk indicates genes with known RCC risk alleles. Enclosed in pink curved-edge rectangles are genes involved in fusions identified in this study.
